One subsystem of Ankrah2021 - Genome scale metabolic model of Drosophila gut microbe Acetobacter fabarum (BioModels MODEL2002040002), a genome-scale metabolic model of Acetobacter fabarum: 4 reactions and 3 genes.

1. Glutamine-fructose-6-phosphate transaminase, EC 2.6.1.16
   D-Fructose 6-phosphate + L-Glutamine <=> D-Glucosamine 6-phosphate + L-Glutamate  (cytoplasm)
   Genes: HK20_11170

2. Phosphoglucosamine mutase, EC 5.4.2.10
   D-Glucosamine 6-phosphate <=> D-Glucosamine1-phosphate  (cytoplasm)
   Genes: HK20_08095

3. Glucosamine-1-phosphate N-acetyltransferase, EC 2.3.1.157
   Acetyl-CoA + D-Glucosamine1-phosphate => N-Acetyl-D-glucosamine 1-phosphate + CoA + H+  (cytoplasm)
   Genes: HK20_11165

4. UDP-N-acetylglucosamine diphosphorylase, EC 2.7.7.23, 2.7.7.27
   N-Acetyl-D-glucosamine 1-phosphate + H+ + UTP <=> Diphosphate + UDP-N-acetyl-D-glucosamine  (cytoplasm)
   Genes: HK20_11165

Subsystem: UDP-N-Acetyl-D-Glucosamine Biosynthesis I